Organism: Homo sapiens
Modification: phosphorylation

Substrates and sites (the sources may list a subunit or partner of the modifying enzyme):
AKT1: Ser473 [PhosphoSite]

Enzyme: PIK3R1
Protein name: Phosphatidylinositol 3-kinase regulatory subunit alpha